nickel chloride
Chelon saliens, Comparative Toxicogenomics Database, MeSH C022838

Nickel chloride results in decreased activity of protein:
- POR (PMID 17113746)
